MNXR123912: threonyl-transfer ribonucleic acid synthetase

Reaction: diphosphate (MNXM11) + an L-threonyl-[tRNAThr] (MNXM167417) + AMP (MNXM728294) = L-threonine (MNXM142) + ATP (MNXM3) + a tRNAThr (MNXM90883)
Not balanced or not checked.
Compounds:
- diphosphate (MNXM11; chebi:33019), HO7P2, charge -3, SMILES [H]OP(=O)([O-])OP(=O)([O-])[O-]
- an L-threonyl-[tRNAThr] (MNXM167417; metacycM:Charged-THR-tRNAs), C32H42N12O23P3*, charge -2, SMILES [*]OP(=O)([O-])OC[C@H]1O[C@@H](N2C=CC(N)=NC2=O)[C@H](O)[C@@H]1OP(=O)([O-])OC[C@H]1O[C@@H](N2C=CC(N)=NC2=O)[C@H](O)[C@@H]1OP(=O)([O-])OC[C@H]1O[C@@H](N2C=NC3=C(N)N=CN=C32)[C@H](OC(=O)[C@@H]([NH3+])[C@@H](C)O)[C@@H]1O
- AMP (MNXM728294; chebi:456215), C10H12N5O7P, charge -2, SMILES NC1=NC=NC2=C1N=CN2[C@@H]1O[C@H](COP(=O)([O-])[O-])[C@@H](O)[C@H]1O
- L-threonine (MNXM142; chebi:57926), C4H9NO3, charge 0, SMILES C[C@@H](O)[C@H]([NH3+])C(=O)[O-]
- ATP (MNXM3; chebi:30616), C10H12N5O13P3, charge -4, SMILES NC1=NC=NC2=C1N=CN2[C@@H]1O[C@H](COP(=O)([O-])OP(=O)([O-])OP(=O)([O-])[O-])[C@@H](O)[C@H]1O
- a tRNAThr (MNXM90883; metacycM:THR-tRNAs), C28H34N11O21P3*, charge -3, SMILES [*]OP(=O)([O-])OC[C@H]1O[C@@H](N2C=CC(N)=NC2=O)[C@H](O)[C@@H]1OP(=O)([O-])OC[C@H]1O[C@@H](N2C=CC(N)=NC2=O)[C@H](O)[C@@H]1OP(=O)([O-])OC[C@H]1O[C@@H](N2C=NC3=C(N)N=CN=C32)[C@H](O)[C@@H]1O
EC numbers: 6.1.1.3 (threonine--tRNA ligase)

The same reaction in each source database:
- MetaCyc THREONINE--TRNA-LIGASE-RXN: a tRNAThr + L-threonine + ATP => an L-threonyl-[tRNAThr] + diphosphate + AMP
- ModelSEED rxn27324 (threonyl-transfer ribonucleic acid synthetase; L-threonine:tRNAThr ligase (AMP-forming); THREONINE--TRNA-LIGASE-RXN.c; TRS; threonine translase; threonine-tRNA ligase; threonine-transfer ribonucleate synthetase; threonyl ribonucleic synthetase; threonyl-tRNA synthetase; threonyl-transfer RNA synthetase; threonyl-transfer ribonucleate synthetase): ATP + L-Threonine + THR-tRNAs = PPi + AMP + H+ + Charged-THR-tRNAs
